Possible Homo sapiens genes, matched automatically to the figure's text: HMGB1, TLR2, NLRP3, GSDMD
Possible Mus musculus genes, matched automatically to the figure's text: Hmgb1, Tlr2, Nlrp3, Gsdmd

Caption: Model of aseptic inflammation caused by HMGB1-mediated pyrolysis in decidua tissue of unexplained recurrent spontaneous abortion. At the maternal-fetal interface, macrophages actively secrete HMGB1 and activate the NF-κB signaling pathway through its receptor. Then NLRP-3 inflammasome will be assembled, activate the caspase-1 protein, and release inflammatory factors such as HMGB1, causing aseptic inflammation at the maternal-fetal interface and leading to the development of URSA. Meanwhile, HMGB1 inhibitor could ameliorates the maternal-fetal interface destruction in unexplained recurrent spontaneous abortion.
Paper: Inhibition of HMGB1 Ameliorates the Maternal-Fetal Interface Destruction in Unexplained Recurrent Spontaneous Abortion by Suppressing Pyroptosis Activation. Damin Zhu, et al. Front Immunol. 2021;12:782792. PMC8732860, F7
Pathway figure: Inhibition of HMGB1 Ameliorates the Maternal-Fetal Interface Destruction in Unexplained Recurrent Spontaneous Abortion by Suppressing Pyroptosis Activation
